1-Butanol (part 4 of 5)
Homo sapiens, Comparative Toxicogenomics Database, MeSH D020001

- [[Gasoline co-treated with 1-Butanol] results in increased abundance of [Particulate Matter co-treated with Polycyclic Aromatic Hydrocarbons]] which results in increased expression of NRG1 mRNA (PMID 29432896)
- [[Gasoline co-treated with 1-Butanol] results in increased abundance of [Particulate Matter co-treated with Polycyclic Aromatic Hydrocarbons]] which results in decreased expression of NSDHL mRNA (PMID 29432896)
- [[Gasoline co-treated with 1-Butanol] results in increased abundance of [Particulate Matter co-treated with Polycyclic Aromatic Hydrocarbons]] which results in increased expression of NSUN5 mRNA (PMID 29432896)
- [[Gasoline co-treated with 1-Butanol] results in increased abundance of [Particulate Matter co-treated with Polycyclic Aromatic Hydrocarbons]] which results in decreased expression of OSGEP mRNA (PMID 29432896)
- [[Gasoline co-treated with 1-Butanol] results in increased abundance of [Particulate Matter co-treated with Polycyclic Aromatic Hydrocarbons]] which results in decreased expression of OSR1 mRNA (PMID 29432896)
- [[Gasoline co-treated with 1-Butanol] results in increased abundance of [Particulate Matter co-treated with Polycyclic Aromatic Hydrocarbons]] which affects the expression of PABPC1L mRNA (PMID 29432896)
- [[Gasoline co-treated with 1-Butanol] results in increased abundance of [Particulate Matter co-treated with Polycyclic Aromatic Hydrocarbons]] which results in decreased expression of PAGR1 mRNA (PMID 29432896)
- [[Gasoline co-treated with 1-Butanol] results in increased abundance of [Particulate Matter co-treated with Polycyclic Aromatic Hydrocarbons]] which results in decreased expression of PAQR4 mRNA (PMID 29432896)
- [[Gasoline co-treated with 1-Butanol] results in increased abundance of [Particulate Matter co-treated with Polycyclic Aromatic Hydrocarbons]] which results in decreased expression of PCID2 mRNA (PMID 29432896)
- [[Gasoline co-treated with 1-Butanol] results in increased abundance of [Particulate Matter co-treated with Polycyclic Aromatic Hydrocarbons]] which results in increased expression of PCK2 mRNA (PMID 29432896)
- [[Gasoline co-treated with 1-Butanol] results in increased abundance of [Particulate Matter co-treated with Polycyclic Aromatic Hydrocarbons]] which results in decreased expression of PCSK9 mRNA (PMID 29432896)
- [[Gasoline co-treated with 1-Butanol] results in increased abundance of [Particulate Matter co-treated with Polycyclic Aromatic Hydrocarbons]] which results in decreased expression of PDE4C mRNA (PMID 29432896)
- 1-Butanol inhibits the reaction [PDGFB protein results in increased phosphorylation of RPS6KB1 protein] (PMID 15919668)
- [[Gasoline co-treated with 1-Butanol] results in increased abundance of [Particulate Matter co-treated with Polycyclic Aromatic Hydrocarbons]] which results in increased expression of PDXP mRNA (PMID 29432896)
- [[Gasoline co-treated with 1-Butanol] results in increased abundance of [Particulate Matter co-treated with Polycyclic Aromatic Hydrocarbons]] which results in decreased expression of PEG10 mRNA (PMID 29432896)
- [[Gasoline co-treated with 1-Butanol] results in increased abundance of [Particulate Matter co-treated with Polycyclic Aromatic Hydrocarbons]] which results in decreased expression of PFKFB4 mRNA (PMID 29432896)
- [[Gasoline co-treated with 1-Butanol] results in increased abundance of [Particulate Matter co-treated with Polycyclic Aromatic Hydrocarbons]] which results in increased expression of PFKP mRNA (PMID 29432896)
- [[Gasoline co-treated with 1-Butanol] results in increased abundance of [Particulate Matter co-treated with Polycyclic Aromatic Hydrocarbons]] which results in increased expression of PFN2 mRNA (PMID 29432896)
- [[Gasoline co-treated with 1-Butanol] results in increased abundance of [Particulate Matter co-treated with Polycyclic Aromatic Hydrocarbons]] which results in increased expression of PGLS mRNA (PMID 29432896)
- [[Gasoline co-treated with 1-Butanol] results in increased abundance of [Particulate Matter co-treated with Polycyclic Aromatic Hydrocarbons]] which results in decreased expression of PHACTR3 mRNA (PMID 29432896)
- [[Gasoline co-treated with 1-Butanol] results in increased abundance of [Particulate Matter co-treated with Polycyclic Aromatic Hydrocarbons]] which results in increased expression of PHB2 mRNA (PMID 29432896)
- [[Gasoline co-treated with 1-Butanol] results in increased abundance of [Particulate Matter co-treated with Polycyclic Aromatic Hydrocarbons]] which results in increased expression of PHLDA1 mRNA (PMID 29432896)
- [[Gasoline co-treated with 1-Butanol] results in increased abundance of [Particulate Matter co-treated with Polycyclic Aromatic Hydrocarbons]] which results in increased expression of PHLDA3 mRNA (PMID 29432896)
- [[Gasoline co-treated with 1-Butanol] results in increased abundance of [Particulate Matter co-treated with Polycyclic Aromatic Hydrocarbons]] which results in decreased expression of PIP4K2A mRNA (PMID 29432896)
- [[Gasoline co-treated with 1-Butanol] results in increased abundance of [Particulate Matter co-treated with Polycyclic Aromatic Hydrocarbons]] which results in decreased expression of PKP2 mRNA (PMID 29432896)
- [[Gasoline co-treated with 1-Butanol] results in increased abundance of [Particulate Matter co-treated with Polycyclic Aromatic Hydrocarbons]] which results in increased expression of PLA2G4B mRNA (PMID 29432896)
- [[Gasoline co-treated with 1-Butanol] results in increased abundance of [Particulate Matter co-treated with Polycyclic Aromatic Hydrocarbons]] which results in increased expression of PLAT mRNA (PMID 29432896)
- [[Gasoline co-treated with 1-Butanol] results in increased abundance of [Particulate Matter co-treated with Polycyclic Aromatic Hydrocarbons]] which results in increased expression of PLAU mRNA (PMID 29432896)
- [[Gasoline co-treated with 1-Butanol] results in increased abundance of [Particulate Matter co-treated with Polycyclic Aromatic Hydrocarbons]] which results in increased expression of PLAUR mRNA (PMID 29432896)
- [[Gasoline co-treated with 1-Butanol] results in increased abundance of [Particulate Matter co-treated with Polycyclic Aromatic Hydrocarbons]] which results in increased expression of PLCH2 mRNA (PMID 29432896)
- [[Gasoline co-treated with 1-Butanol] results in increased abundance of [Particulate Matter co-treated with Polycyclic Aromatic Hydrocarbons]] which results in increased expression of PLCXD1 mRNA (PMID 29432896)
- 1-Butanol inhibits the reaction [ilimaquinone results in increased activity of PLD2 protein] (PMID 17897952)
- [[Gasoline co-treated with 1-Butanol] results in increased abundance of [Particulate Matter co-treated with Polycyclic Aromatic Hydrocarbons]] which results in increased expression of PLEC mRNA (PMID 29432896)
- [[Gasoline co-treated with 1-Butanol] results in increased abundance of [Particulate Matter co-treated with Polycyclic Aromatic Hydrocarbons]] which results in decreased expression of PLEKHA2 mRNA (PMID 29432896)
- [[Gasoline co-treated with 1-Butanol] results in increased abundance of [Particulate Matter co-treated with Polycyclic Aromatic Hydrocarbons]] which results in increased expression of PLEKHG3 mRNA (PMID 29432896)
- [[Gasoline co-treated with 1-Butanol] results in increased abundance of [Particulate Matter co-treated with Polycyclic Aromatic Hydrocarbons]] which results in increased expression of PLEKHM2 mRNA (PMID 29432896)
- [[Gasoline co-treated with 1-Butanol] results in increased abundance of [Particulate Matter co-treated with Polycyclic Aromatic Hydrocarbons]] which results in increased expression of PLK2 mRNA (PMID 29432896)
- [[Gasoline co-treated with 1-Butanol] results in increased abundance of [Particulate Matter co-treated with Polycyclic Aromatic Hydrocarbons]] which results in decreased expression of PLK4 mRNA (PMID 29432896)
- [[Gasoline co-treated with 1-Butanol] results in increased abundance of [Particulate Matter co-treated with Polycyclic Aromatic Hydrocarbons]] which results in decreased expression of PLOD1 mRNA (PMID 29432896)
- [[Gasoline co-treated with 1-Butanol] results in increased abundance of [Particulate Matter co-treated with Polycyclic Aromatic Hydrocarbons]] which results in decreased expression of PLOD2 mRNA (PMID 29432896)
- [[Gasoline co-treated with 1-Butanol] results in increased abundance of [Particulate Matter co-treated with Polycyclic Aromatic Hydrocarbons]] which results in increased expression of PLTP mRNA (PMID 29432896)
- [[Gasoline co-treated with 1-Butanol] results in increased abundance of [Particulate Matter co-treated with Polycyclic Aromatic Hydrocarbons]] which results in decreased expression of PNMA2 mRNA (PMID 29432896)
- [[Gasoline co-treated with 1-Butanol] results in increased abundance of [Particulate Matter co-treated with Polycyclic Aromatic Hydrocarbons]] which results in increased expression of POTEF mRNA (PMID 29432896)
- [[Gasoline co-treated with 1-Butanol] results in increased abundance of [Particulate Matter co-treated with Polycyclic Aromatic Hydrocarbons]] which results in decreased expression of PPARGC1A mRNA (PMID 29432896)
- [[Gasoline co-treated with 1-Butanol] results in increased abundance of [Particulate Matter co-treated with Polycyclic Aromatic Hydrocarbons]] which results in decreased expression of PPIAP78 mRNA (PMID 29432896)
- [[Gasoline co-treated with 1-Butanol] results in increased abundance of [Particulate Matter co-treated with Polycyclic Aromatic Hydrocarbons]] which results in decreased expression of PPIL3 mRNA (PMID 29432896)
- [[Gasoline co-treated with 1-Butanol] results in increased abundance of [Particulate Matter co-treated with Polycyclic Aromatic Hydrocarbons]] which results in decreased expression of PPL mRNA (PMID 29432896)
- [[Gasoline co-treated with 1-Butanol] results in increased abundance of [Particulate Matter co-treated with Polycyclic Aromatic Hydrocarbons]] which results in increased expression of PPP1R15A mRNA (PMID 29432896)
- [[Gasoline co-treated with 1-Butanol] results in increased abundance of [Particulate Matter co-treated with Polycyclic Aromatic Hydrocarbons]] which results in increased expression of PPP2R1A mRNA (PMID 29432896)
- [[Gasoline co-treated with 1-Butanol] results in increased abundance of [Particulate Matter co-treated with Polycyclic Aromatic Hydrocarbons]] which results in decreased expression of PPP6R2 mRNA (PMID 29432896)
- [[Gasoline co-treated with 1-Butanol] results in increased abundance of [Particulate Matter co-treated with Polycyclic Aromatic Hydrocarbons]] which results in decreased expression of PPWD1 mRNA (PMID 29432896)
- [[Gasoline co-treated with 1-Butanol] results in increased abundance of [Particulate Matter co-treated with Polycyclic Aromatic Hydrocarbons]] which results in increased expression of PRAG1 mRNA (PMID 29432896)
- [[Gasoline co-treated with 1-Butanol] results in increased abundance of [Particulate Matter co-treated with Polycyclic Aromatic Hydrocarbons]] which results in decreased expression of PRICKLE1 mRNA (PMID 29432896)
- [[Gasoline co-treated with 1-Butanol] results in increased abundance of [Particulate Matter co-treated with Polycyclic Aromatic Hydrocarbons]] which results in increased expression of PRKCSH mRNA (PMID 29432896)
- 1-Butanol inhibits the reaction [Carbachol results in increased phosphorylation of and results in increased activity of PRKCZ protein] (PMID 15255942)
- 1-Butanol inhibits the reaction [8-Bromo Cyclic Adenosine Monophosphate results in increased expression of PRL mRNA] (PMID 17065600)
- [[Gasoline co-treated with 1-Butanol] results in increased abundance of [Particulate Matter co-treated with Polycyclic Aromatic Hydrocarbons]] which results in decreased expression of PROSER2 mRNA (PMID 29432896)
- [[Gasoline co-treated with 1-Butanol] results in increased abundance of [Particulate Matter co-treated with Polycyclic Aromatic Hydrocarbons]] which results in decreased expression of PRPS1 mRNA (PMID 29432896)
- [[Gasoline co-treated with 1-Butanol] results in increased abundance of [Particulate Matter co-treated with Polycyclic Aromatic Hydrocarbons]] which results in decreased expression of PRR5L mRNA (PMID 29432896)
- [[Gasoline co-treated with 1-Butanol] results in increased abundance of [Particulate Matter co-treated with Polycyclic Aromatic Hydrocarbons]] which results in increased expression of PRR7 mRNA (PMID 29432896)
- [[Gasoline co-treated with 1-Butanol] results in increased abundance of [Particulate Matter co-treated with Polycyclic Aromatic Hydrocarbons]] which results in decreased expression of PRSS23 mRNA (PMID 29432896)
- [[Gasoline co-treated with 1-Butanol] results in increased abundance of [Particulate Matter co-treated with Polycyclic Aromatic Hydrocarbons]] which results in increased expression of PSAT1 mRNA (PMID 29432896)
- [[Gasoline co-treated with 1-Butanol] results in increased abundance of [Particulate Matter co-treated with Polycyclic Aromatic Hydrocarbons]] which results in increased expression of PSAT1P3 mRNA (PMID 29432896)
- [[Gasoline co-treated with 1-Butanol] results in increased abundance of [Particulate Matter co-treated with Polycyclic Aromatic Hydrocarbons]] which results in increased expression of PSPH mRNA (PMID 29432896)
- [[Gasoline co-treated with 1-Butanol] results in increased abundance of [Particulate Matter co-treated with Polycyclic Aromatic Hydrocarbons]] which results in decreased expression of PSRC1 mRNA (PMID 29432896)
- [[Gasoline co-treated with 1-Butanol] results in increased abundance of [Particulate Matter co-treated with Polycyclic Aromatic Hydrocarbons]] which results in increased expression of PTGES mRNA (PMID 29432896)
- [[Gasoline co-treated with 1-Butanol] results in increased abundance of [Particulate Matter co-treated with Polycyclic Aromatic Hydrocarbons]] which results in decreased expression of PTGR2 mRNA (PMID 29432896)
- 1-Butanol inhibits the reaction [cobaltous chloride results in increased expression of PTGS2 protein] (PMID 17640750)
- 1-Butanol inhibits the reaction [epigallocatechin gallate results in increased expression of PTGS2 protein] (PMID 15210717)
- [[Gasoline co-treated with 1-Butanol] results in increased abundance of [Particulate Matter co-treated with Polycyclic Aromatic Hydrocarbons]] which results in increased expression of PTHLH mRNA (PMID 29432896)
- [[Gasoline co-treated with 1-Butanol] results in increased abundance of [Particulate Matter co-treated with Polycyclic Aromatic Hydrocarbons]] which results in increased expression of PTMS mRNA (PMID 29432896)
- [[Gasoline co-treated with 1-Butanol] results in increased abundance of [Particulate Matter co-treated with Polycyclic Aromatic Hydrocarbons]] which results in increased expression of PTPRE mRNA (PMID 29432896)
- [[Gasoline co-treated with 1-Butanol] results in increased abundance of [Particulate Matter co-treated with Polycyclic Aromatic Hydrocarbons]] which results in increased expression of PXDC1 mRNA (PMID 29432896)
- [[Gasoline co-treated with 1-Butanol] results in increased abundance of [Particulate Matter co-treated with Polycyclic Aromatic Hydrocarbons]] which results in increased expression of PYCARD mRNA (PMID 29432896)
- [[Gasoline co-treated with 1-Butanol] results in increased abundance of [Particulate Matter co-treated with Polycyclic Aromatic Hydrocarbons]] which results in increased expression of QSOX2 mRNA (PMID 29432896)
- [[Gasoline co-treated with 1-Butanol] results in increased abundance of [Particulate Matter co-treated with Polycyclic Aromatic Hydrocarbons]] which results in increased expression of R3HDM4 mRNA (PMID 29432896)
- [[Gasoline co-treated with 1-Butanol] results in increased abundance of [Particulate Matter co-treated with Polycyclic Aromatic Hydrocarbons]] which results in increased expression of RAB25 mRNA (PMID 29432896)
- [[Gasoline co-treated with 1-Butanol] results in increased abundance of [Particulate Matter co-treated with Polycyclic Aromatic Hydrocarbons]] which results in increased expression of RAB38 mRNA (PMID 29432896)
- [[Gasoline co-treated with 1-Butanol] results in increased abundance of [Particulate Matter co-treated with Polycyclic Aromatic Hydrocarbons]] which results in decreased expression of RAB40C mRNA (PMID 29432896)
- [[Gasoline co-treated with 1-Butanol] results in increased abundance of [Particulate Matter co-treated with Polycyclic Aromatic Hydrocarbons]] which results in increased expression of RAB5C mRNA (PMID 29432896)
- [[Gasoline co-treated with 1-Butanol] results in increased abundance of [Particulate Matter co-treated with Polycyclic Aromatic Hydrocarbons]] which results in increased expression of RAC2 mRNA (PMID 29432896)
- [[Gasoline co-treated with 1-Butanol] results in increased abundance of [Particulate Matter co-treated with Polycyclic Aromatic Hydrocarbons]] which results in increased expression of RAI1 mRNA (PMID 29432896)
- [[Gasoline co-treated with 1-Butanol] results in increased abundance of [Particulate Matter co-treated with Polycyclic Aromatic Hydrocarbons]] which results in increased expression of RAP1GAP2 mRNA (PMID 29432896)
- [[Gasoline co-treated with 1-Butanol] results in increased abundance of [Particulate Matter co-treated with Polycyclic Aromatic Hydrocarbons]] which results in decreased expression of RAP2A mRNA (PMID 29432896)
- [[Gasoline co-treated with 1-Butanol] results in increased abundance of [Particulate Matter co-treated with Polycyclic Aromatic Hydrocarbons]] which results in increased expression of RASIP1 mRNA (PMID 29432896)
- [[Gasoline co-treated with 1-Butanol] results in increased abundance of [Particulate Matter co-treated with Polycyclic Aromatic Hydrocarbons]] which results in increased expression of RBCK1 mRNA (PMID 29432896)
- [[Gasoline co-treated with 1-Butanol] results in increased abundance of [Particulate Matter co-treated with Polycyclic Aromatic Hydrocarbons]] which results in decreased expression of RBIS mRNA (PMID 29432896)
- [[Gasoline co-treated with 1-Butanol] results in increased abundance of [Particulate Matter co-treated with Polycyclic Aromatic Hydrocarbons]] which results in decreased expression of RBM12 mRNA (PMID 29432896)
- [[Gasoline co-treated with 1-Butanol] results in increased abundance of [Particulate Matter co-treated with Polycyclic Aromatic Hydrocarbons]] which results in decreased expression of RBM4B mRNA (PMID 29432896)
- [[Gasoline co-treated with 1-Butanol] results in increased abundance of [Particulate Matter co-treated with Polycyclic Aromatic Hydrocarbons]] which results in increased expression of RERE mRNA (PMID 29432896)
- [[Gasoline co-treated with 1-Butanol] results in increased abundance of [Particulate Matter co-treated with Polycyclic Aromatic Hydrocarbons]] which results in decreased expression of REXO4 mRNA (PMID 29432896)
- [[Gasoline co-treated with 1-Butanol] results in increased abundance of [Particulate Matter co-treated with Polycyclic Aromatic Hydrocarbons]] which results in increased expression of RFNG mRNA (PMID 29432896)
- [[Gasoline co-treated with 1-Butanol] results in increased abundance of [Particulate Matter co-treated with Polycyclic Aromatic Hydrocarbons]] which results in decreased expression of RFTN1 mRNA (PMID 29432896)
- [[Gasoline co-treated with 1-Butanol] results in increased abundance of [Particulate Matter co-treated with Polycyclic Aromatic Hydrocarbons]] which results in decreased expression of RFX7 mRNA (PMID 29432896)
- [[Gasoline co-treated with 1-Butanol] results in increased abundance of [Particulate Matter co-treated with Polycyclic Aromatic Hydrocarbons]] which results in decreased expression of RGCC mRNA (PMID 29432896)
- [[Gasoline co-treated with 1-Butanol] results in increased abundance of [Particulate Matter co-treated with Polycyclic Aromatic Hydrocarbons]] which results in increased expression of RGS20 mRNA (PMID 29432896)
- [[Gasoline co-treated with 1-Butanol] results in increased abundance of [Particulate Matter co-treated with Polycyclic Aromatic Hydrocarbons]] which results in increased expression of RGS4 mRNA (PMID 29432896)
- [[Gasoline co-treated with 1-Butanol] results in increased abundance of [Particulate Matter co-treated with Polycyclic Aromatic Hydrocarbons]] which results in increased expression of RHOB mRNA (PMID 29432896)
- [[Gasoline co-treated with 1-Butanol] results in increased abundance of [Particulate Matter co-treated with Polycyclic Aromatic Hydrocarbons]] which results in increased expression of RHOD mRNA (PMID 29432896)
- [[Gasoline co-treated with 1-Butanol] results in increased abundance of [Particulate Matter co-treated with Polycyclic Aromatic Hydrocarbons]] which results in decreased expression of RND3 mRNA (PMID 29432896)
- [[Gasoline co-treated with 1-Butanol] results in increased abundance of [Particulate Matter co-treated with Polycyclic Aromatic Hydrocarbons]] which results in decreased expression of RNF115 mRNA (PMID 29432896)
- [[Gasoline co-treated with 1-Butanol] results in increased abundance of [Particulate Matter co-treated with Polycyclic Aromatic Hydrocarbons]] which results in increased expression of RNF126 mRNA (PMID 29432896)
- [[Gasoline co-treated with 1-Butanol] results in increased abundance of [Particulate Matter co-treated with Polycyclic Aromatic Hydrocarbons]] which results in increased expression of RNF19B mRNA (PMID 29432896)
- [[Gasoline co-treated with 1-Butanol] results in increased abundance of [Particulate Matter co-treated with Polycyclic Aromatic Hydrocarbons]] which results in decreased expression of RNFT2 mRNA (PMID 29432896)
- [[Gasoline co-treated with 1-Butanol] results in increased abundance of [Particulate Matter co-treated with Polycyclic Aromatic Hydrocarbons]] which results in increased expression of RNH1 mRNA (PMID 29432896)
- [[Gasoline co-treated with 1-Butanol] results in increased abundance of [Particulate Matter co-treated with Polycyclic Aromatic Hydrocarbons]] which results in increased expression of RPL10P9 mRNA (PMID 29432896)
- [[Gasoline co-treated with 1-Butanol] results in increased abundance of [Particulate Matter co-treated with Polycyclic Aromatic Hydrocarbons]] which results in decreased expression of RPL15P17 mRNA (PMID 29432896)
- [[Gasoline co-treated with 1-Butanol] results in increased abundance of [Particulate Matter co-treated with Polycyclic Aromatic Hydrocarbons]] which results in increased expression of RPL19P9 mRNA (PMID 29432896)
- [[Gasoline co-treated with 1-Butanol] results in increased abundance of [Particulate Matter co-treated with Polycyclic Aromatic Hydrocarbons]] which results in decreased expression of RPL23P6 mRNA (PMID 29432896)
- [[Gasoline co-treated with 1-Butanol] results in increased abundance of [Particulate Matter co-treated with Polycyclic Aromatic Hydrocarbons]] which results in increased expression of RPL26 mRNA (PMID 29432896)
- [[Gasoline co-treated with 1-Butanol] results in increased abundance of [Particulate Matter co-treated with Polycyclic Aromatic Hydrocarbons]] which results in decreased expression of RPL7L1 mRNA (PMID 29432896)
- [[Gasoline co-treated with 1-Butanol] results in increased abundance of [Particulate Matter co-treated with Polycyclic Aromatic Hydrocarbons]] which results in decreased expression of RPL7P59 mRNA (PMID 29432896)
- [[Gasoline co-treated with 1-Butanol] results in increased abundance of [Particulate Matter co-treated with Polycyclic Aromatic Hydrocarbons]] which results in decreased expression of RPLP0P10 mRNA (PMID 29432896)
- [[Gasoline co-treated with 1-Butanol] results in increased abundance of [Particulate Matter co-treated with Polycyclic Aromatic Hydrocarbons]] which results in decreased expression of RPLP0P5 mRNA (PMID 29432896)
- [[Gasoline co-treated with 1-Butanol] results in increased abundance of [Particulate Matter co-treated with Polycyclic Aromatic Hydrocarbons]] which results in increased expression of RPS12P22 mRNA (PMID 29432896)
- [[Gasoline co-treated with 1-Butanol] results in increased abundance of [Particulate Matter co-treated with Polycyclic Aromatic Hydrocarbons]] which results in decreased expression of RPS17P16 mRNA (PMID 29432896)
- [[Gasoline co-treated with 1-Butanol] results in increased abundance of [Particulate Matter co-treated with Polycyclic Aromatic Hydrocarbons]] which results in decreased expression of RPS29P9 mRNA (PMID 29432896)
- [[Gasoline co-treated with 1-Butanol] results in increased abundance of [Particulate Matter co-treated with Polycyclic Aromatic Hydrocarbons]] which results in decreased expression of RPS2P20 mRNA (PMID 29432896)
- [[Gasoline co-treated with 1-Butanol] results in increased abundance of [Particulate Matter co-treated with Polycyclic Aromatic Hydrocarbons]] which results in decreased expression of RPS3AP25 mRNA (PMID 29432896)
- 1-Butanol inhibits the reaction [Carbachol results in increased phosphorylation of and results in increased activity of RPS6KB1 protein] (PMID 15255942)
- [[Gasoline co-treated with 1-Butanol] results in increased abundance of [Particulate Matter co-treated with Polycyclic Aromatic Hydrocarbons]] which results in increased expression of RPS6KB2 mRNA (PMID 29432896)
- [[Gasoline co-treated with 1-Butanol] results in increased abundance of [Particulate Matter co-treated with Polycyclic Aromatic Hydrocarbons]] which results in decreased expression of RRAGD mRNA (PMID 29432896)
- [[Gasoline co-treated with 1-Butanol] results in increased abundance of [Particulate Matter co-treated with Polycyclic Aromatic Hydrocarbons]] which results in increased expression of S100A8 mRNA (PMID 29432896)
- [[Gasoline co-treated with 1-Butanol] results in increased abundance of [Particulate Matter co-treated with Polycyclic Aromatic Hydrocarbons]] which results in increased expression of S100A9 mRNA (PMID 29432896)
- [[Gasoline co-treated with 1-Butanol] results in increased abundance of [Particulate Matter co-treated with Polycyclic Aromatic Hydrocarbons]] which results in decreased expression of SC5D mRNA (PMID 29432896)
- [[Gasoline co-treated with 1-Butanol] results in increased abundance of [Particulate Matter co-treated with Polycyclic Aromatic Hydrocarbons]] which results in decreased expression of SCARA3 mRNA (PMID 29432896)
- [[Gasoline co-treated with 1-Butanol] results in increased abundance of [Particulate Matter co-treated with Polycyclic Aromatic Hydrocarbons]] which results in increased expression of SCYL1 mRNA (PMID 29432896)
- [[Gasoline co-treated with 1-Butanol] results in increased abundance of [Particulate Matter co-treated with Polycyclic Aromatic Hydrocarbons]] which results in increased expression of SDCBP2 mRNA (PMID 29432896)
- [[Gasoline co-treated with 1-Butanol] results in increased abundance of [Particulate Matter co-treated with Polycyclic Aromatic Hydrocarbons]] which results in decreased expression of SDHAF3 mRNA (PMID 29432896)
- [[Gasoline co-treated with 1-Butanol] results in increased abundance of [Particulate Matter co-treated with Polycyclic Aromatic Hydrocarbons]] which results in decreased expression of SDHAP1 mRNA (PMID 29432896)
- [[Gasoline co-treated with 1-Butanol] results in increased abundance of [Particulate Matter co-treated with Polycyclic Aromatic Hydrocarbons]] which results in decreased expression of SDHDP2 mRNA (PMID 29432896)
- [[Gasoline co-treated with 1-Butanol] results in increased abundance of [Particulate Matter co-treated with Polycyclic Aromatic Hydrocarbons]] which results in increased expression of SEMA4B mRNA (PMID 29432896)
- [[Gasoline co-treated with 1-Butanol] results in increased abundance of [Particulate Matter co-treated with Polycyclic Aromatic Hydrocarbons]] which results in increased expression of SEPN1 mRNA (PMID 29432896)
- [[Gasoline co-treated with 1-Butanol] results in increased abundance of [Particulate Matter co-treated with Polycyclic Aromatic Hydrocarbons]] which results in increased expression of SERINC2 mRNA (PMID 29432896)
- [[Gasoline co-treated with 1-Butanol] results in increased abundance of [Particulate Matter co-treated with Polycyclic Aromatic Hydrocarbons]] which results in increased expression of SERPINA3 mRNA (PMID 29432896)
- [[Gasoline co-treated with 1-Butanol] results in increased abundance of [Particulate Matter co-treated with Polycyclic Aromatic Hydrocarbons]] which results in increased expression of SERPINB1 mRNA (PMID 29432896)
- [[Gasoline co-treated with 1-Butanol] results in increased abundance of [Particulate Matter co-treated with Polycyclic Aromatic Hydrocarbons]] which results in increased expression of SERPINB2 mRNA (PMID 29432896)
- [[Gasoline co-treated with 1-Butanol] results in increased abundance of [Particulate Matter co-treated with Polycyclic Aromatic Hydrocarbons]] which results in increased expression of SERPINB5 mRNA (PMID 29432896)
- [[Gasoline co-treated with 1-Butanol] results in increased abundance of [Particulate Matter co-treated with Polycyclic Aromatic Hydrocarbons]] which results in increased expression of SERPINE1 mRNA (PMID 29432896)
- [[Gasoline co-treated with 1-Butanol] results in increased abundance of [Particulate Matter co-treated with Polycyclic Aromatic Hydrocarbons]] which results in increased expression of SERPINE2 mRNA (PMID 29432896)
- [[Gasoline co-treated with 1-Butanol] results in increased abundance of [Particulate Matter co-treated with Polycyclic Aromatic Hydrocarbons]] which results in increased expression of SFN mRNA (PMID 29432896)
- [[Gasoline co-treated with 1-Butanol] results in increased abundance of [Particulate Matter co-treated with Polycyclic Aromatic Hydrocarbons]] which results in decreased expression of SFTA1P mRNA (PMID 29432896)
